# F-type H+-transporting ATPase subunit c
KEGG ortholog K02128
Symbol: ATPeF0C, ATP5G, ATP9

## Pathways
  Oxidative phosphorylation (map00190)
  Metabolic pathways (map01100)
  Thermogenesis (map04714)
  Alzheimer disease (map05010)
  Parkinson disease (map05012)
  Amyotrophic lateral sclerosis (map05014)
  Huntington disease (map05016)
  Prion disease (map05020)
  Pathways of neurodegeneration - multiple diseases (map05022)
  Chemical carcinogenesis - reactive oxygen species (map05208)
  Diabetic cardiomyopathy (map05415)

## Modules
  F-type ATPase, eukaryotes (M00158)

## Diseases
  Early-onset dystonia and/or spastic paraplegia (H02706)

## Genes in model organisms
  Homo sapiens (human): ATP5MC1, ATP5MC2, ATP5MC3
  Mus musculus (house mouse): Atp5mc1, Atp5mc3, Atp5mc2
  Drosophila melanogaster (fruit fly): ATPsynC
  Caenorhabditis elegans (nematode): Y82E9BR.3
  Saccharomyces cerevisiae (budding yeast): OLI1
  Arabidopsis thaliana (thale cress): AT2G07671, atp9
  Rattus norvegicus (rat): Atp5mc2l1, Atp5mc3, 120098314, Atp5mc2, Atp5mc1, Atp5mc1l2, Atp5mc2l2, Atp5mc1l1
  Danio rerio (zebrafish): atp5mc3a, atp5mc1, atp5mc3b
  Schizosaccharomyces pombe (fission yeast): atp9, ScpofMp09
  Oryza sativa japonica (Japanese rice): 107279585, atp9

## Cross-references
  COG: COG0636
  TC: 3.A.2.1

## References
  Higuti T et al. Molecular cloning and sequence of two cDNAs for human subunit c of H(+)-ATP synthase in mitochondria. Biochim Biophys Acta 1173:87-90 (1993) PMID:8485160
  Yan WL et al. Sequence analysis and mapping of a novel human mitochondrial ATP synthase subunit 9 cDNA (ATP5G3). Genomics 24:375-7 (1994) PMID:7698763
